# KDR-MAPK1-MAPK3-PRKCA-S1PR5 complex

Organism: Homo sapiens
Source: CORUM
Cell line: ML-1 thyroid follicular cancer cells
Purification: coimmunoprecipitation
Reference: PMID 20501673

S1P receptors form complexes with VEGFR-2 and the S1P5/VEGFR-2 complex associates with protein kinase C (PKC)-alpha and ERK1/2.

Subunits (5):
- KDR (kinase insert domain receptor): Vascular endothelial growth factor receptor 2
- MAPK1 (mitogen-activated protein kinase 1): Mitogen-activated protein kinase 1
- MAPK3 (mitogen-activated protein kinase 3): Mitogen-activated protein kinase 3
- PRKCA (protein kinase C alpha): Protein kinase C alpha type
- S1PR5 (sphingosine-1-phosphate receptor 5): Sphingosine 1-phosphate receptor 5

Synonyms: VEGFR2-S1PR5-ERK1/2-PKC-alpha complex; KDR-S1P5-ERK1/2-PKC-alpha complex
Functions: G protein-coupled receptor signaling pathway; cell migration; cellular response to vascular endothelial growth factor stimulus; vascular endothelial growth factor receptor signaling pathway; ERK1 and ERK2 cascade
